Pathway figure: Lipid Metabolism in Glioblastoma: From De Novo Synthesis to Storage
Paper: Lipid Metabolism in Glioblastoma: From De Novo Synthesis to Storage. Yongjun Kou, et al. Biomedicines. 2022 Aug;10(8):1943. PMC9405736, F1
Possible Homo sapiens genes, matched automatically to the figure's text: SCAP, GLS, MAK, FASN, SCD, SLC25A1, ACLY, DGAT1, ACSS2, HMGCR, SOAT1, FDPS, SQLE, LDLR, ABCA1
Possible Mus musculus genes, matched automatically to the figure's text: Scap, Gls, Mak, Fasn, Acc, Slc25a1, Acly, Dgat1, Tag, Acss2, Hmgcr, Soat1, Fdps, Sqle, Ldlr, Abca1

Caption: Lipid metabolism reprogramming in cancer cells. (1) Combined elevation of glucose and glutamine consumption promotes lipogenesis by activating the SREBP/SCAP pathway. Glucose produces N-glycans through HBP (Hexosamine Biosynthesis Pathway), which stabilizes SCAP (SREBP-cleavage activating protein) through N-linked glycosylation of its luminal loops (1 and 7). Glutamine enters the mitochondria and ammonia (NH3) is released by GLS (glutaminase). NH3 is protonated and converted to NH4+, which directly binds to the aspartate D428 and Serine S326/330 in the core of the SCAP transmembrane domains, forming stable hydrogen bonds. This binding triggers a dramatic conformation change in SCAP, leading to its dissociation from Insig (insulin-induced gene), an endoplasmic reticulum (ER)-resident protein. Subsequently, SCAP escorts SREBP (sterol regulatory element-binding protein) to the Golgi, where it is cleaved by two enzymes S1P (site 1 protease) and S2P (site 2 protease) to release its active N-terminal fragment. Finally, the N-terminal domain goes into the nucleus, binds to the SRE (sterol regulatory element) motif located in the promoters of gene involved in lipogenesis to activate their transcription and promote de novo lipid synthesis and tumor growth. (2) Glucose is the main source for lipid synthesis. Glucose via glycolysis breaks down into pyruvate, which enters the mitochondria and is converted to acetyl-CoA by PDH (pyruvate dehydrogenase), followed by condensation with OAA (oxaloacetate) to form citrate to enter the TCA cycle (tricarboxylic acid cycle). Citrate is released to the cytosol via its mitochondria transporter, SLC25A1. Citrate is then cleaved to acetyl-CoA by ACLY (ATP citrate lyase), which serves as a precursor for fatty acid and cholesterol biosynthesis catalyzed by a series of enzymes that are the main transcriptional targets of SREBPs, as shown in the Figure. In addition, cytosol acetate can be converted to acetyl-CoA for lipid synthesis by ACCS2 (acetyl-CoA synthetase 2). Besides that, acetyl-CoA is also the substrate for the acetylation of histones, which is involved in epigenetic regulation. Moreover, glutamine through glutaminolysis contributes as an anaplerotic substrate to replenish tricarboxylic acid (TCA) cycle intermediates. Glutamate, the product of the first step of glutaminolysis, is converted to α-KG (α-ketoglutaric acid) and then enters into the TCA cycle. (3) SREBPs upregulates the expression of LDLR (low-density lipoprotein receptor), which binds to LDL and transports it into cells through the endocytosis process. LDL is then hydrolyzed in the lysosomes and cholesterol is released, promoting tumor growth. (4) Excess fatty acids and cholesterol are converted to TAG (triacylglycerol) and CE (cholesteryl ester) by DGAT1 (diacylglycerol O-acyltransferase 1) and sterol O acyl-transferase 1 (SOAT1) to form LDs (lipid droplets) and prevent toxicity from high lipid levels. Under conditions of nutrient deficiency, LDs are hydrolyzed by autophagy to release free fatty acids and cholesterol for tumor survival.
